A biochemical reaction

## Equation
Cobalt-sirohydrochlorin + S-Adenosyl-L-methionine <=> Cobalt-factor III + S-Adenosyl-L-homocysteine

## Compounds
- S-Adenosyl-L-methionine (C00019, C15H22N6O5S)
- S-Adenosyl-L-homocysteine (C00021, C14H20N6O5S)
- Cobalt-sirohydrochlorin (C11538, C42H44CoN4O16)
- Cobalt-factor III (C17401, C43H46CoN4O16)

## Substrate-product pairs
- S-Adenosyl-L-methionine / S-Adenosyl-L-homocysteine (RC00003)
- Cobalt-sirohydrochlorin / Cobalt-factor III (RC01662)

## Pathways
- Porphyrin metabolism (map00860)
- Metabolic pathways (map01100)
- Biosynthesis of cofactors (map01240)

## Modules
- Cobalamin biosynthesis, anaerobic, uroporphyrinogen III => sirohydrochlorin => cobyrinate a,c-diamide (M00924)

This reaction is S-adenosyl-L-methionine:cobalt-factor-II C20-methyltransferase.
KEGG reaction R05808

## Enzymes
- cobalt-factor II C20-methyltransferase (EC 2.1.1.151)

## Orthologs
- precorrin-2/cobalt-factor-2 C20-methyltransferase (cobI-cbiL, K03394)
- precorrin-2 C20-methyltransferase / precorrin-3B C17-methyltransferase (cobIJ, K13540)

## Cross-references
- RHEA: 18000
